carnosine synthase
KEGG ortholog K14755
Symbol: CRNS1, ATPGD1
EC: 6.3.2.11

[Reactions catalysed]
  ATP + L-Lysine + beta-Alanine <=> ADP + Orthophosphate + beta-Alanyl-L-lysine (R00910)
  ATP + L-Arginine + beta-Alanine <=> ADP + Orthophosphate + beta-Alanyl-L-arginine (R00912)
  ATP + L-Histidine + beta-Alanine <=> ADP + Orthophosphate + Carnosine (R01164)
  ATP + L-Histidine + 4-Aminobutanoate <=> ADP + Orthophosphate + Homocarnosine (R01991)
  ATP + N(pi)-Methyl-L-histidine + beta-Alanine <=> ADP + Orthophosphate + beta-Alanyl-N(pi)-methyl-L-histidine (R03286)

[Pathways]
  Arginine and proline metabolism (map00330)
  Histidine metabolism (map00340)
  beta-Alanine metabolism (map00410)
  Metabolic pathways (map01100)

[Functional classification]
  Enzymes > 6. Ligases > 6.3  Forming carbon-nitrogen bonds > 6.3.2  Acid-D-amino-acid ligases (peptide synthases) > 6.3.2.11  carnosine synthase

[Genes in model organisms]
  Homo sapiens (human): CARNS1
  Mus musculus (house mouse): Carns1
  Rattus norvegicus (rat): Carns1

[Cross-references]
  GO: 0047730

[References]
  Drozak J et al. Molecular identification of carnosine synthase as ATP-grasp domain-containing protein 1 (ATPGD1). J Biol Chem 285:9346-56 (2010) doi:10.1074/jbc.M109.095505
